Vfend (cpd04785) in ModelSEED biochemistry

formula C16H14F3N5O, charge 0, mass 349.0; SMILES C[C@@H](c1ncncc1F)C(O)(Cn1cncn1)c1ccc(F)cc1F; InChIKey BCEHBSKCWLPMDN-MGPLVRAMSA-N

Synonyms: (2R,3S)-2-(2,4-difluorophenyl)-3-(5-fluoropyrimidin-4-yl)-1-(1H-1,2,4-triazol-1-yl)butan-2-ol; (R-(R*,S*))-alpha-(2,4-difluorophenyl)-5-fluoro-beta-methyl-alpha-(1H-1,2,4-triazol-1-ylmethyl)-4-pyrimidineethanol; (alphaR,betaS)-alpha-(2,4-difluorophenyl)-5-fluoro-beta-methyl-alpha(1H-1,2,4-triazol-1-ylmethyl)-4-pyrimidineethanol; VCZ; Voriconazole; voriconazol; voriconazole; voriconazolum

KEGG C07622; ChEBI 10023

Formed in:
- H2O [inside] + ATP [inside] + Vfend [inside] => ADP [inside] + Phosphate [inside] + H+ [inside] + Vfend [outside] (rxn55151)